Reaction: 3-O-beta-Cellobiosyl-beta-D-glucoside + 2,4-dinitrophenol = 2,4-Dinitrophenyl-3-O-beta-cellobiosyl-beta-D-glucoside + H2O
Not balanced or not checked.

The same reaction in each source database:
- SABIO-RK: H2O + 2,4-Dinitrophenyl-3-O-beta-cellobiosyl-beta-D-glucoside = 2,4-Dinitrophenol + 3-O-beta-Cellobiosyl-beta-D-glucoside

Names: licheninase
EC numbers: 3.2.1.73 (licheninase)
Source identifiers: SABIO-RK 10511
MetaNetX MNXR129786
